Hydrocarbons, Halogenated
Larus delawarensis, Comparative Toxicogenomics Database, MeSH D006846

Hydrocarbons, Halogenated results in increased expression of mRNA:
- DIO1, DIO2, IGF1, SLC5A5, TRH (PMID 30103139)

Hydrocarbons, Halogenated results in decreased expression of mRNA:
- THRA, THRB, TTR (PMID 30103139)

Effects on cell and tissue processes:
- Hydrocarbons, Halogenated results in increased response to toxic substance, in Liver (PMID 30103139)
- [Hydrocarbons, Halogenated results in increased response to toxic substance] which results in increased abundance of Halogenated Diphenyl Ethers, in Liver (PMID 30103139)
